# cyclitol reductase
KEGG ortholog K20434
Symbol: valN

## Reactions catalysed
  Valienone 7-phosphate <=> Validone 7-phosphate (R11236)

## Pathways
  Acarbose and validamycin biosynthesis (map00525)
  Metabolic pathways (map01100)
  Biosynthesis of secondary metabolites (map01110)

## Modules
  Validamycin A biosynthesis, sedoheptulopyranose-7P => validamycin A (M00815)

## Cross-references
  COG: COG1063

## References
  Xu H et al. Genetically engineered production of 1,1'-bis-valienamine and validienamycin in Streptomyces hygroscopicus and their conversion to valienamine. Appl Microbiol Biotechnol 81:895-902 (2009) doi:10.1007/s00253-008-1711-z
